MNXR203538: reaction in the MetaNetX namespace

Reaction: 7alpha-hydroxy steroid (MNXM39205) + NADP(+) (MNXM5) = a 7-oxosteroid (MNXM726215) + NADPH (MNXM738702)
Not balanced or not checked.
Compounds:
- 7alpha-hydroxy steroid (MNXM39205; chebi:36843), C19H31O*, charge 0, SMILES [*]C1CCC2C3C(CCC12C)C1(C)CCCCC1C[C@H]3O
- NADP(+) (MNXM5; chebi:58349), C21H25N7O17P3, charge -3, SMILES NC(=O)C1=CC=C[N+]([C@@H]2O[C@H](COP(=O)([O-])OP(=O)([O-])OC[C@H]3O[C@@H](N4C=NC5=C4N=CN=C5N)[C@H](OP(=O)([O-])[O-])[C@@H]3O)[C@@H](O)[C@H]2O)=C1
- a 7-oxosteroid (MNXM726215; chebi:47789), C19H29O*, charge 0, SMILES [*]C1CCC2C3C(=O)CC4CCCCC4(C)C3CCC12C
- NADPH (MNXM738702; chebi:57783), C21H26N7O17P3, charge -4, SMILES NC(=O)C1=CN([C@@H]2O[C@H](COP(=O)([O-])OP(=O)([O-])OC[C@H]3O[C@@H](N4C=NC5=C4N=CN=C5N)[C@H](OP(=O)([O-])[O-])[C@@H]3O)[C@@H](O)[C@H]2O)C=CC1

The same reaction in each source database:
- Rhea 82271: 7alpha-hydroxy steroid + NADP(+) = a 7-oxosteroid + NADPH + H(+)
